Type: protein
Organism: Homo sapiens

Curated causal relations that act on it:
1. UBE3A (Ubiquitin-protein ligase E3A) destabilizes [this protein] by ubiquitination.
  Evidence (PMID 29076503; Homo sapiens, HEK-293 cell): Hyperactivity of E3 ubiquitin (Ub) ligase UBE3A, stemming from 15q11-q13 copy number variations, accounts for 1%-3% of ASD cases worldwide, but the underlying mechanisms remain incompletely characterized. Here we report that the functionality of [this protein], the rate-limiting enzyme of retinoic acid (RA) synthesis, is negatively regulated by UBE3A in a ubiquitylation-dependent manner.

Regulated entity: ALDH1A2
Identifier: O94788
Protein name: Retinal dehydrogenase 2